Feist2014 - Geobacter metallireducens GS-15 metabolism (BioModels MODEL2204190002): Sulfur Metabolism
Organism: Geobacter metallireducens
4 reactions and 6 genes.

reaction | equation | compartment | EC | gene rule | PMID
SULR2pp: Sulfite reductase (menaquinol) periplasmic | 3 Menaquinol 8 [cytosol] + 2 H+ [periplasm] + Sulfite [periplasm] => 3 Menaquinone 8 [cytosol] + 3 H2O [periplasm] + Hydrogen sulfide [periplasm] | several | 1.7.2.1 | (Gmet_0294 and Gmet_0295) or (Gmet_0296 and Gmet_0295) | -
SULR3: Sulfite reductase (ferredoxin dependent) | 3 ferredoxin (reduced form 4:2) + 8 H+ + Sulfite => 3 ferredoxin (oxidized form 4:2) + 3 H2O + Hydrogen sulfide | cytosol | 1.7.2.1 | Gmet_2520 or (Gmet_1570 and Gmet_3222) | -
SULRi: sulfite reductase (NADPH2) | 5 H+ + 3 NADPH + Sulfite => 3 H2O + Hydrogen sulfide + 3 NADP+ | cytosol | 1.8.2.2 | Gmet_1570 and Gmet_3222 | -
SULRpp: Sulfite reductase (cytochrome) periplasmic | 8 H+ + 6 Periplasmic cytochromes c type - reduced + Sulfite => 3 H2O + Hydrogen sulfide + 6 Periplasmic cytochromes c type oxidized | periplasm | 1.7.2.1 | Gmet_0294 or Gmet_0296 | -